Regulon: SahR regulon
Organism: Teredinibacter turnerae T7901
Source: RegPrecise 3
Regulator type: Transcription factor
Regulation mode: repressor
Size: 5 genes in 2 operons
Method: comparative genomics reconstruction; positions are relative to the first gene's start codon
Biological process: Methionine metabolism
Effector: S-adenosylhomocysteine
Regulator family: ArsR
Regulator locus tag: TERTU_3975
Regulog: SahR - Oceanospirillales/Alteromonadales

Regulated operons:
- metH. Site: ATATCAAAGTATTTTGATAT at -52 (score 6.5). Genes: metH (TERTU_2126): 5-methyltetrahydrofolate--homocysteine methyltransferase (EC 2.1.1.13).
- sahR-metK-ahcY-metF. Site: ATATCAAAACTTTTTGATAT at -49 (score 7.2). Genes: sahR (TERTU_3975): Transcriptional regulator of methionine metabolism, ArsR family; metK (TERTU_3976): S-adenosylmethionine synthetase (EC 2.5.1.6); ahcY (TERTU_3977): Adenosylhomocysteinase (EC 3.3.1.1); metF (TERTU_3978): 5,10-methylenetetrahydrofolate reductase (EC 1.5.1.20).
